Verteporfin Drug Metabolism (PW132454)

Organism: Homo sapiens
Category: Metabolic

Summary:
Verteporfin is a drug that is not metabolized by the human body as determined by current research and biotransformer analysis. Verteporfin passes through the liver and is then excreted from the body mainly through the kidney.

Proteins:
Solute carrier organic anion transporter family member 1B1 (SLCO1B1, Q9Y6L6)

Compounds and other labels in the diagram:
Liver; Verteporfin

References:
PMID 29126136